Synechococcus elongatus PCC 7942: enzymatic reactions outside pathways, EC 1.6

Source: SynelCyc

Reactions:
- an oxidized electron carrier + NADPH + H+ <=> a reduced two electron carrier + NADP+ (EC 1.6.99.1; NADPH-DEHYDROGENASE-RXN)
   enzyme: NAD(P)H dehydrogenase, subunit NdhF4, encoded by ndhF4 (SYNPCC7942_0309); located in membrane
- menadione + NADH + H+ <=> menadiol + NAD+ (EC 1.6.5.11; NADH-DEHYDROGENASE-QUINONE-RXN)
   enzyme: NADH-plastoquinone oxidoreductase, I subunit NADH-quinone oxidoreductase, chain I, encoded by ndhI (SYNPCC7942_1344); located in thylakoid membrane (sensu Cyanobacteria)
   enzyme: type 2 NADH dehydrogenase NdbB, encoded by ndbB (SYNPCC7942_2508)
   enzyme: type 2 NADH dehydrogenase NdbA, encoded by ndbA (SYNPCC7942_0101)
   enzyme: type 2 NADH dehydrogenase NdbC, encoded by ndbC (SYNPCC7942_0198)
- an electron-transfer quinone + H+ [in] + NAD(P)H [in] => an electron-transfer quinol + NAD(P)+ [in] (EC 1.6.5.2; NQOR-RXN)
   enzyme: NAD(P)H dehydrogenase, subunit NdhF4, encoded by ndhF4 (SYNPCC7942_0309); located in membrane
- NADH + H+ + an electron-transfer quinone <=> NAD+ + an electron-transfer quinol (EC 1.6.5.11; 1.6.99.5-RXN)
   enzyme: NADH-quinone oxidoreductase, B subunit, encoded by ndhK (SYNPCC7942_1181); located in thylakoid membrane (sensu Cyanobacteria)
- NAD+ + NADPH <=> NADH + NADP+ (EC 1.6.1.2, 1.6.1.3, 1.6.1.1; PYRNUTRANSHYDROGEN-RXN)
   enzyme: nicotinamide nucleotide transhydrogenase alpha subunit-like, encoded by SYNPCC7942_1611; located in membrane
- an oxidized electron carrier + NADH + H+ <=> a reduced two electron carrier + NAD+ (EC 1.6.99.3; NADH-DEHYDROGENASE-RXN)
   enzyme: NADH dehydrogenase, encoded by ndbB (SYNPCC7942_2508)
   enzyme: NADH dehydrogenase subunit 1, encoded by ndhA (SYNPCC7942_1343); located in thylakoid membrane (sensu Cyanobacteria)
   enzyme: type 2 NADH dehydrogenase, encoded by ndbC (SYNPCC7942_0198), ndbA (SYNPCC7942_0101)
   enzyme: NADH dehydrogenase subunit 3, encoded by ndhC (SYNPCC7942_1180); located in thylakoid membrane (sensu Cyanobacteria)
   enzyme: NADH dehydrogenase subunit 6, encoded by ndhG (SYNPCC7942_1345); located in membrane
